Organism: Homo sapiens

Regulation collected from pathway and interaction resources:
Signalling regulators without a cited paper, each activates [this gene product]: PIM1, PRKCA [Wang]
AR (Androgen receptor) regulates transcription of [this gene product] [HTRIdb; PMID 20610535]
FOXP3 (Forkhead box protein P3) regulates transcription of [this gene product] [HTRIdb; PMID 20554955]
hsa-miR-1-3p targets the mRNA of [this gene product] [miRecords; PMID 15685193]
Binding partners, no direction known: BBS9 [HINT, IntAct, Lit-BM-17; PMID 22072986, 33961781, 26186194, 27173435]; [this gene product] [HINT, HuRI, IntAct, Lit-BM-17; PMID 22072986, 25416956, 27107012, 32296183]; SDCBP [HuRI, IntAct; PMID 25416956, 32296183]

Intercellular roles and location: intracellular

Target: LZTFL1
Identifier: Q9NQ48
Protein name: Leucine zipper transcription factor-like protein 1